Pathway figure: Pathway analysis using IPA software suggests B3-adrenergic receptor signaling activation in T1D-MSCs, with upregulation of several downstream molecules
Paper: Transcriptional profiling reveals intrinsic mRNA alterations in multipotent mesenchymal stromal cells isolated from bone marrow of newly-diagnosed type 1 diabetes patients. Kalil A. de Lima, et al. Stem Cell Res Ther. 2016;7:92. PMC4942931, F9
Automatic matches of the figure's words to Homo sapiens gene names (unchecked): GRB2, GRK4, GRK2, SRC, GRP, STAT3
Automatic matches of the figure's words to Mus musculus gene names (unchecked): Grb2, Grk4, Grk2, Src, ras, Grp, Stat3

Caption: Pathway analysis using IPA software suggests β3-adrenergic receptor signaling activation in T1D-MSCs, with upregulation of several downstream molecules
